Curated chemical-gene interactions, Comparative Toxicogenomics Database
Organism: Danio rerio

Interactions in context:
- the compound binds to and affects the activity of GABRA1 protein (PMID 17496723)

Compound: apraclonidine (MeSH C016986)
